EMD 95885
organism not stated, Comparative Toxicogenomics Database, MeSH C108194

Interactions in context:
- EMD 95885 binds to and results in decreased activity of GRIN2B protein (PMID 15158791)
